Organism: Cronobacter sakazakii (strain ATCC BAA-894) (Enterobacter sakazakii)

Sub-pathway: dTMP from thymine
Step 1 of 2: Thymidine phosphorylase, gene deoA (ESA_03369), UniProt A7MGA9, EC 2.4.2.4
  thymidine + phosphate = 2-deoxy-alpha-D-ribose 1-phosphate + thymine [RHEA:16037]
  Evidence for the pathway: by sequence model

Pathway: dTMP biosynthesis via salvage pathway (pyrimidine metabolism) in Cronobacter sakazakii (strain ATCC BAA-894) (Enterobacter sakazakii).
